A pathway in Caulobacter vibrioides.

Interactions (the order is not curated; it follows the arrows of the diagram):
1. Palmitic acid + CoA => Palmitoyl-CoA (catalysed by Long-chain FA-CoA Ligase (CCNA_01382))
2. Palmitoyl-CoA + L-Serine => 3-ketosphinganine (catalysed by Spt; Rhea 14762)
3. 3-ketosphinganine + Acyl-CoA => N-acyl-3-oxosphinganine + CoA (catalysed by bCerS; Rhea 70360; Higher-up classification of reaction from Rhea.)
4. N-acyl-3-oxosphinganine => N-acyl-sphinganine (catalysed by CerR; Rhea 70528; Higher-up classification of reaction from Rhea.)

Genes and proteins (4): CCNA_01382, Spt, bcerS, cerR

Metabolites: 3-ketosphinganine, Palmitic acid, Acyl-CoA, N-acyl-sphinganine, L-Serine, N-acyl-3-oxosphinganine, Palmitoyl-CoA, CoA

Pathway name: Bacterial ceramide synthesis
Caulobacter vibrioides pathway, WikiPathways WP5271
Classified as: sphingolipid biosynthetic pathway; lipid metabolic pathway

This pathway depicts the bacterial ceramide synthesis; bacteria are known to produces various groups of sphingolipids. This lipid class holds several physiological functions. In the human microbiome, commensal and pathogenic bacteria use sphingolipids to mimic the inflammatory system of the host.

Several key eukaryotic ceramide synthesis enzymes have no bacterial homologue, which creates a challenge in understanding their biosynthetic pathway(s).

Sphingolipids have only been measured in a few bacterial taxa (e.g. Saccharomyces cerevisiae, Pichia pastoris)[PMID:29863195] and with great variety of acyl chain length and hydroxylation, headgroups, and the saturation degree. All of these variables influence the role of a sphingolipid on the host system and are therefore important to study in different bacteria.

This pathway uses the example of C. Vibriodes (supported by BridgeDb and Ensembl); the publication describing this pathway was originally written for C. crescentus [PMID:34969973]; identifiers for data analysis might be found through the CauloBrowser tool [PMID:26476443].

Notes on components:
- Spt: AKA Serine palmitoyltransferase, SPT, spt
Literature for components:
- Spt: PMID 34969973
- bCerS: PMID 34969973
- CerR: PMID 34969973
References:
- Stankeviciute G et al. (2022) Convergent evolution of bacterial ceramide synthesis. Nat Chem Biol. PMID 34969973
- Peter J. Harrison et al. (2018) Sphingolipid biosynthesis in man and microbes Nat. Prod. Rep.. PMID 29863195